Inhibition of N-linked glycosylation
Key event 1604, AOP-Wiki

Level of organisation: Molecular
Downstream events: Accumulation of misfolded proteins

Part of:
- Inhibition of N-linked glycosylation leads to liver injury (AOP 285, as molecular initiating event)

How it works:
The ER, glycosylation is performed to newly synthesized unfolded proteins. Misfolded proteins recognized by ER- associated degradation (ERAD). (Stein, Ruggiano, Carvalho, & Rapoport, 2014)
The terminal glucoses and mannoses in combination with lectin receptors maintain correct folding of nascent polypeptide and contribute in the elimination of misfolded proteins (Schwarz & Aebi, 2011)(Adnan et al., 2016)(Araki & Nagata, 2012)(Shao & Hegde, 2016)(Kim, Spear, & Ng, 2005)
This quality control of protein folding is glycosylation directed. Misfolded proteins that are unglycosylated fail to be recognized by ERAD (Shental-Bechor & Levy, 2008)
Glycosylation inhibition can be achieved through direct inhibition of the biosynthesis or the processing of N-Linked oligosaccharide chains. Enzymes that synthesize N-linked oligosaccharide chain are targets for inhibition of glycosylation.
Tunicamycin inhibits N-Linked glycosylation by blocking the transfer of N-acetylglucosamine-1-phosphate (GlcNAc-1-P) from UDP-GlcNAc to dolichol-P. Amphomycin, a lipopeptide, inhibits dolichol-P-mannose synthesis by apparently forming complexes with the carrier lipid dolichol-P. (Mcdowell et al., 1988) Elbein et al 1987,Varki et al 2009)

How it is measured or detected:
Glycosylation mutants (Esko et al 2017)
Efficacy of inhibition of the oligosaccharide processing can be measured by TCA precipitation or endo H digestion analysis of radiolabeled cells. (Powell, 1995) (Kim et al., 2005)
Alteration in levels of protein glycosylation can be measured using a lectin microarray. (Liu et al., 2017)
Bioluminescent N-linked-glycosylation reporters (Contessa et al., 2012)

References:
Adnan, H. et al. (2016) ‘Endoplasmic reticulum-targeted subunit toxins provide a new approach to rescue misfolded mutant proteins and revert cell models of genetic diseases’, PLoS ONE, 11(12), pp. 1–19. doi: 10.1371/journal.pone.0166948.
Aebi, M. (2013) ‘N-linked protein glycosylation in the ER’, Biochimica et Biophysica Acta - Molecular Cell Research. Elsevier B.V., 1833(11), pp. 2430–2437. doi: 10.1016/j.bbamcr.2013.04.001.
Araki, K. and Nagata, K. (2012) ‘SUP: Protein folding and quality control in the ER.’, Cold Spring Harbor perspectives in biology, 4(8), p. a015438. doi: 10.1101/cshperspect.a015438.
Buckley, B. J. and Whorton, A. R. (1997) ‘Tunicamycin increases intracellular calcium levels in bovine aortic endothelial cells’, Am.J.Physiol, 273(0002–9513 (Print)), pp. C1298–C1305.
Contessa, J. N. et al. (2012) ‘Biosynthesis is a Novel Target for Cancer Therapy’, 16(12), pp. 3205–3214. doi: 10.1158/1078-0432.CCR-09-3331.Molecular.
Elbein, A.D., Pan, Y.T., Solf, R., and Vosbeck, K. (1983). Effect of swasinone, an inhibitor of glyciprotein processing, on cultured mammalian cells. J. Cell Physiol. 115:265-275.
Esko JD, Stanley P. Glycosylation Mutants of Cultured Mammalian Cells. 2017. In: Varki A, Cummings RD, Esko JD, et al., editors. Essentials of Glycobiology [Internet]. 3rd edition. Cold Spring Harbor (NY): Cold Spring Harbor Laboratory Press; 2015-2017. Chapter 49.
Esko JD, Bertozzi C, Schnaar RL. Chemical Tools for Inhibiting Glycosylation. 2017. In: Varki A, Cummings RD, Esko JD, et al., editors. Essentials of Glycobiology [Internet]. 3rd edition. Cold Spring Harbor (NY): Cold Spring Harbor Laboratory Press; 2015-2017. Chapter 55.
Kim, W., Spear, E. D. and Ng, D. T. W. (2005) ‘Yos9p detects and targets misfolded glycoproteins for ER-associated degradation’, Molecular Cell, 19(6), pp. 753–764. doi: 10.1016/j.molcel.2005.08.010.
Li, K. et al. (2011) ‘Repression of N-glycosylation triggers the unfolded protein response (UPR) and overexpression of cell wall protein and chitin in aspergillus fumigatus’, Microbiology, 157(7), pp. 1968–1979. doi: 10.1099/mic.0.047712-0.
Lopez-Sambrooks, C. et al. (2016) ‘Oligosaccharyltransferase inhibition induces senescence in RTK-driven tumor cells’, Nature Chemical Biology, 12(12), pp. 1023–1030. doi: 10.1038/nchembio.2194.
Mcdowell, W. et al. (1988) ‘in influenza-virus-infected cells by x-D-mannopyranosylmethyl-’, 255, pp. 991–998.
Powell, L. (1995) ‘Inhibition of N-Linked Glycosylation’, Current Protocols in Immunology, 12(1995), pp. 1–12.
Salzberger, W. et al. (2015) ‘Influence of glycosylation inhibition on the binding of KIR3DL1 to HLA-B∗57:01’, PLoS ONE. doi: 10.1371/journal.pone.0145324.
Schwarz, F. and Aebi, M. (2011) ‘Mechanisms and principles of N-linked protein glycosylation’, Current Opinion in Structural Biology. Elsevier Ltd, 21(5), pp. 576–582. doi: 10.1016/j.sbi.2011.08.005.
Shao, S. and Hegde, R. S. (2016) ‘Target Selection during Protein Quality Control’, Trends in Biochemical Sciences. Elsevier Ltd, 41(2), pp. 124–137. doi: 10.1016/j.tibs.2015.10.007.
Shental-Bechor, D. and Levy, Y. (2008) ‘Effect of glycosylation on protein folding: A close look at thermodynamic stabilization’, Proceedings of the National Academy of Sciences, 105(24), pp. 8256–8261. doi: 10.1073/pnas.0801340105.
Stein, A. et al. (2014) ‘Key Steps in ERAD of Luminal ER Proteins Reconstituted with Purified Components’, Cell. doi: 10.1016/j.cell.2014.07.050.
Varki A, Cummings RD, Esko JD, et al., editors. Essentials of Glycobiology. 2nd edition. Cold Spring Harbor (NY): Cold Spring Harbor Laboratory Press; 2009. Available from: https://www.ncbi.nlm.nih.gov/books/NBK1908/
Wojtowicz, K. et al. (2012) ‘Inhibitors of N-glycosylation as a potential tool for analysis of the mechanism of action and cellular localisation of glycoprotein P’, Acta Biochimica Polonica, 59(4), pp. 445–450.